A biosynthetic gene cluster
Organism: Rhodococcus erythropolis PR4 (NCBI taxon 234621)
Biosynthetic class: NRPS, Type I
Locus: AP008957.1, positions 2888228-2910756
Annotation: completeness unknown, quality questionable.

Genes, in cluster order
- RER_26950 (BAH33403.1; 387 aa, - strand): isochorismate synthase. predicted role: biosynthetic; domains EntC; EC 5.4.4.2
- RER_26960 (BAH33404.1; 76 aa, + strand): hypothetical protein. predicted role: biosynthetic, additional; domain order PP-binding
- RER_26970 (BAH33405.1; 263 aa, + strand): 2,3-dihydro-2,3-dihydroxybenzoate dehydrogenase. predicted role: biosynthetic; domain order PKS_KR; EC 1.3.1.28
- RER_26980 (BAH33406.1; 554 aa, + strand): 2,3-dihydroxybenzoate-AMP ligase. predicted role: biosynthetic, additional; domain order AMP-binding; EC 6.3.2.-
- RER_26990 (BAH33407.1; 215 aa, + strand): isochorismatase. predicted role: biosynthetic, additional; EC 3.3.2.1
- RER_27000 (BAH33408.1; 150 aa, + strand): hypothetical protein
- RER_27010 (BAH33409.1; 4161 aa, + strand): putative non-ribosomal peptide synthetase. predicted role: biosynthetic; domain order Condensation_Starter - AMP-binding - PCP - Epimerization - TIGR01720 - Condensation_DCL - PCP - AMP-binding - Condensation_DCL - AMP-binding - PCP - Thioesterase
- RER_27020 (BAH33410.1; 338 aa, + strand): putative iron-siderophore binding protein. predicted role: transport
- RER_27030 (BAH33411.1; 433 aa, + strand): putative siderophore export protein. predicted role: transport
- RER_27040 (BAH33412.1; 281 aa, + strand): putative siderophore-interacting protein. predicted role: other
- RER_27050 (BAH33413.1; 482 aa, - strand): putative MFS transporter. predicted role: transport

Assembly line
Modules named Unk have no recorded position, so they may be out of order or listed twice.
Module Unk01 on RER_26980 (NRPS type1): adenylation selecting 2,3-dihydroxybenzoic acid [Structure-based inference [PMID 24274668]]
Module Unk02 on RER_27010 (NRPS type1): adenylation selecting arginine
Module Unk03 on RER_27010 (NRPS type1): adenylation selecting glycine
Module Unk04 on RER_27010 (NRPS type1): adenylation selecting ornithine

References: PMID 24274668

This cluster makes heterobactin A, heterobactin S2 (MIBiG BGC0000371).

Compounds
- heterobactin A: C27H33N7O10, 615.2289 Da; SMILES NC(NCCC[C@@H](NC(=O)C1=C(O)C(O)=CC=C1)C(=O)NCC(=O)N[C@H]1CCCN(O)C1=O)=NC(=O)C1=CC=CC(O)=C1O; bioactivity: siderophore; database ids npatlas:NPA03464, chemspider:30900652
- heterobactin S2: C28H35N7O12S, 693.2064 Da; SMILES CS(=O)(=O)C1=C(O)C(O)=C(C=C1)C(=O)N[C@H](CCCNC(N)=NC(=O)C1=CC=CC(O)=C1O)C(=O)NCC(=O)N[C@H]1CCCN(O)C1=O; bioactivity: siderophore; database ids npatlas:NPA018083